MNXR131218: sterol 24-C-methyltransferase

Reaction: S-adenosyl-L-homocysteine (MNXM1102167) + Unknown (MNXM1104963) = (S)-S-adenosyl-L-methionine (MNXM1363766) + 24-Dehydropollinstanol (MNXM166028)
Not balanced or not checked.
Compounds:
- S-adenosyl-L-homocysteine (MNXM1102167; chebi:57856), C14H20N6O5S, charge 0, SMILES NC1=NC=NC2=C1N=CN2[C@@H]1O[C@H](CSCC[C@H]([NH3+])C(=O)[O-])[C@@H](O)[C@H]1O
- Unknown (MNXM1104963; sabiorkM:7)
- (S)-S-adenosyl-L-methionine (MNXM1363766; chebi:142094), C15H23N6O5S, charge 1, SMILES C[S@@+](CC[C@H]([NH3+])C(=O)[O-])C[C@H]1O[C@@H](N2C=NC3=C2N=CN=C3N)[C@H](O)[C@@H]1O
- 24-Dehydropollinstanol (MNXM166028; sabiorkM:27553), C28H46O, charge 0, SMILES CC(C)=CCC[C@@H](C)[C@H]1CC[C@@]2(C)[C@@H]3CC[C@H]4C[C@@H](O)CC[C@@]45C[C@@]35CC[C@]12C
EC numbers: 2.1.1.41 (sterol 24-C-methyltransferase)

The same reaction in each source database:
- SABIO-RK 12313: S-Adenosyl-L-methionine + 24-Dehydropollinstanol = Unknown + S-Adenosyl-L-homocysteine
